xyloglucan degradation I (endoglucanase)

Source: MetaCyc pathway diagram

Processes:
1. a xyloglucan => α-D-xylopyranose + L-fucopyranose + β-D-galactose + D-glucopyranose

Identifier: PWY-6791
